MRPL18 (mitochondrial ribosomal protein L18)
Signalling relations curated in SPIKE. Organism: Homo sapiens.

Interacts with: SIAH1 (IP) [PMID 16713569]